IDI1 (Isopentenyl-diphosphate Delta-isomerase 1, Q13907, 1), Homo sapiens

Lipid metabolism enzyme curated in SwissLipids (SLP:000001219). Curated reactions: 1.

1. isopentenyl diphosphate => dimethylallyl diphosphate (RHEA:23285)